CDHR2 (cadherin-related family member 2)
Signalling relations curated in SPIKE. Organism: Homo sapiens.

Interacts with: MAST2 (Y2H) [PMID 12117771]